Caption: The schematic diagram of such a regulatory process in this study. Galangin alleviates HG-induced oxidative stress injury of HK-2 cells through PI3K/AKT/mTOR signal via modulating RAS activation.
Paper: Galangin attenuates oxidative stress-mediated apoptosis in high glucose-induced renal tubular epithelial cells through modulating renin–angiotensin system and PI3K/AKT/mTOR pathway. Jie Liao, et al. Toxicol Res (Camb). 2021 May;10(3):551-560. PMC8201591, F6
Pathway figure: Galangin attenuates oxidative stress-mediated apoptosis in high glucose-induced renal tubular epithelial cells through modulating renin–angiotensin system and PI3K/AKT/mTOR pathway
